Glycerolipid metabolism (pae00561)

Organism: Pseudomonas aeruginosa PAO1
Source: PAMDB

Proteins
Diacylglycerol kinase (dgkA, PA3603); Glycerate kinase 2 (garK, PA1052); Glycerol kinase (glpK, PA3582); Glycerol-3-phosphate acyltransferase (plsB, PA3673)

Metabolites
3-Phospho-D-glycerate; ADP; Adenosine triphosphate; Aldehyde; Coenzyme A; Dihydroxyacetone phosphate; Glyceric acid; Glycerol; Glycerol 3-phosphate; Hydrogen ion; NAD; NADH; NADP; NADPH; PA(16:0/16:0); PA(16:0/18:1(11Z)); PA(16:0/18:1(9Z)); PA(16:0/18:2(9Z,12Z)); PA(18:0/18:2(9Z,12Z)); PA(18:1(11Z)/18:1(11Z)); PA(18:1(11Z)/18:1(9Z)); PA(18:1(9Z)/18:1(11Z)); PA(18:1(9Z)/18:1(9Z)); PG(16:0/16:0); Propionyl-CoA; UDP-Glucose